Lypla2, lysophospholipase 2 (Mus musculus)
==========================================

Lipid-related gene in the LIPID MAPS Proteome Database (LMP000746). Gene ID 26394. UniProt Q9WTL7.

Synonyms: LysoII
Alternate names: acyl-protein thioesterase 2; APT-2; LPL-II; mLyso II; lysoPLA II; lysophospholipase II
Map Location: 4 D3 4
EC Number: 3.1.2.-
Catalytic Activity: Palmitoyl-protein + H(2)O = palmitate + protein.
Function: May hydrolyze fatty acids from S-acylated cysteine residues in proteins such as trimeric G alpha proteins or HRAS. Deacylates GAP43 (By similarity). Has lysophospholipase activity. {ECO:0000250, ECO:0000269 PubMed:10064901}.
Similarity: Belongs to the AB hydrolase superfamily. AB hydrolase 2 family. {ECO:0000305}.
Subcellular Location: Cytoplasm {ECO:0000305}.
Tissue Specificity: Ubiquitous; detected at low levels. {ECO:0000269 PubMed:10064901}.
KEGG pathways: Glycerophospholipid metabolism
GO function: hydrolase activity (IEA)
GO process: fatty acid metabolic process (IEA)
GO component: cytoplasm (IEA); extracellular vesicular exosome (IEA)
Domains: Alpha/Beta hydrolase fold; Phospholipase/carboxylesterase/thioesterase